Possible Homo sapiens genes, matched automatically to the figure's text: ANGPT1, ANGPT2, ANGPT4, AREG, BDNF, CSF1, EFNA1, EFNA2, EFNA3, EFNA4, EFNA5, EGF, EREG, FGF1, FGF10, FGF16, FGF17, FGF18, FGF19, FGF2, FGF20, FGF21, FGF22, FGF23, FGF3, FGF4, FGF5, FGF6, FGF7, FGF8, FGF9, FLT3LG, HGF, IGF1, IGF2, INS, KITLG, NGF, NTF3, NTF4, PDGFA, PDGFB, PDGFC, PDGFD, PGF, TGFA, VEGFA, VEGFB, VEGFC, VEGFD, PIK3R1, PIK3R2, ARHGEF7, CBFA2T2, PPP1R13B, PPP1R12C, PDK1, PDPK1, AKT1, AKT2, AKT3, MAPKAP1, MTOR, RICTOR, MLST8, SLC12A3, TSC1, TESC, TSC2, RPTOR, RPS6KB1, RPS6KB2, EIF4EBP1

Caption: Schematic diagram of the PI3K/Akt/mTOR signaling pathway (By Figdraw)
Paper: In Silico Discovery of a Novel PI3Kδ Inhibitor Incorporating 3,5,7-Trihydroxychroman-4-one Targeting Diffuse Large B-Cell Lymphoma. Wenqing Jia, et al. Int J Mol Sci. 2024 Oct;25(20). PMC11508633, F1
Pathway figure: In Silico Discovery of a Novel PI3KD Inhibitor Incorporating 3,5,7-Trihydroxychroman-4-one Targeting Diffuse Large B-Cell Lymphoma
